Glycerophospholipid metabolism in Rickettsia bellii (strain OSU 85-389)

Class: Membrane lipid metabolism

Member: Glycerol-3-phosphate dehydrogenase [NAD(P)+], gene gpsA (A1I_01190), UniProt A8GUW7, EC 1.1.1.94
  dihydroxyacetone phosphate + NADH + H(+) => sn-glycerol 3-phosphate + NAD(+) [RHEA:11092]
  dihydroxyacetone phosphate + NADPH + H(+) => sn-glycerol 3-phosphate + NADP(+) [RHEA:11096]
  Location: Cytoplasm
  Evidence for the pathway: by sequence model
